A biosynthetic gene cluster
Organism: Acremonium sp. (NCBI taxon 2046025)
Biosynthetic class: PKS; NRPS, Type I
Locus: MW690134.1. Evidence linking the locus to the compound: Heterologous expression
Annotation: completeness unknown, quality questionable.

Genes, in cluster order
- pydG (QXF14596.1; 426 aa, - strand): PydG
- pydF (QXF14597.1; 439 aa, + strand): PydF
- pydZ (QXF14599.1; 124 aa, - strand): PydZ
- pydA (QXF14600.1; 4194 aa, - strand): PydA. predicted role: biosynthetic; domain order PKS_KS(Iterative-KS) - PKS_AT - PKS_DH - cMT - PKS_KR - PKS_PP - Condensation_LCL - AMP-binding - PCP - TD
- pydX (QXF14598.1; 162 aa, + strand): PydX
- pydB (QXF14601.1; 432 aa, - strand): PydB
- pydC (QXF14602.1; 354 aa, + strand): PydC. predicted role: biosynthetic, additional; domain order PKS_ER
- pydD (QXF14603.1; 572 aa, - strand): PydD. predicted role: transport
- pydE (QXF14604.1; 365 aa, + strand): PydE. predicted role: biosynthetic, additional; domain order PKS_ER
- pydY (QXF14605.1; 185 aa, + strand): PydY

Assembly line
Module Unk01 on pydA (NRPS type1): adenylation selecting tyrosine [Structure-based inference [PMID 33834778]]

References: PMID 33834778, doi:10.1021/jacs.1c00098

This cluster makes GKK1032 A2, pyrrocidine A, pyrrocidine B (MIBiG BGC0002239).

Compounds
- GKK1032 A2
- pyrrocidine A: SMILES C[C@@H]1C[C@@H]([C@H]2[C@@H]3[C@@H]4[C@H]([C@@H](C=C([C@@H]4[C@@]2(C1)C)C)C=C)C(=O)C5=C[C@](CC6=CC=C(O3)C=C6)(NC5=O)O)C; database ids pubchem:10907072, chembl:CHEMBL520703
- pyrrocidine B: SMILES C[C@@H]1C[C@@H]([C@H]2[C@@H]3[C@@H]4[C@H]([C@@H](C=C([C@@H]4[C@@]2(C1)C)C)C=C)C(=O)[C@@H]5C[C@](CC6=CC=C(O3)C=C6)(NC5=O)O)C; database ids npatlas:NPA005887